Mitochondrial apoptotic pathway in cancer induced by plant polysaccharides
Modulation of Apoptosis by Plant Polysaccharides for Exerting Anti-Cancer Effects: A Review. Qing-xia Gan, et al. Front Pharmacol. 2020;11:792. PMC7267062, Figure 1

Mitochondrial apoptotic pathway in cancer induced by plant polysaccharides. with different colors indicate inhibition/reduction, and with different colors indicate increase/promotion.

Text mining of the figure suggests these Homo sapiens genes: BID, BAD, BAX, FAS
